Organism: Saccharomyces cerevisiae
Source: iPTMnet
Note: the organism is that of the substrates

Substrates (phosphorylation sites) (9):
- EIS1 (Eis1p): S584 (PhosphoGRID); PMID 15665377, 17287358, 17330950, 17563356, 18407956, 19779198, 19795423, 19823750, 20702584, 21126336, 21177495
- GPT2 (bifunctional glycerol-3-phosphate/glycerone-phosphate O-acyltransferase GPT2): T692 (PhosphoGRID); PMID 18407956, 19779198, 20702584, 21126336, 21177495
- IST2 (Ist2p): S767 (PhosphoGRID); PMID 20702584, 21177495
- MLF3 (Mlf3p): S293 (PhosphoGRID); PMID 11875433, 21177495
- MRH1 (Mrh1p): S289 (PhosphoGRID); PMID 11875433, 15665377, 17287358, 17330950, 17563356, 17761666, 18407956, 19684113, 19779198, 19795423, 19823750, 20702584 and 2 more
- NSG2 (Nsg2p): S90 (PhosphoGRID); S92 (PhosphoGRID); S93 (PhosphoGRID); PMID 11875433, 17330950, 17563356, 18407956, 19684113, 19779198, 20702584, 21177495
- PHO84 (phosphate transporter PHO84): S321 (PhosphoGRID); T317 (PhosphoGRID); PMID 17330950, 17563356, 18407956, 19684113, 19779198, 20702584, 21177495
- YAR009C (truncated gag-pol fusion protein): T447 (PhosphoGRID); PMID 17330950, 17563356, 18407956, 19779198, 21177495
- YGR130C (uncharacterized protein): S347 (PhosphoGRID); PMID 17330950, 17563356, 21177495

Enzyme: YPK1
